Pathway: monounsaturated fatty acid biosynthesis
Organism: Claviceps purpurea (Ergot fungus) (Sphacelia segetum)

Class: Lipid metabolism

Member: Oleate hydroxylase FAH12, gene FAH12, UniProt B4YQU1, EC 1.14.-.-
  (9Z)-octadecenoate + AH2 + O2 = (12R)-hydroxy-(9Z)-octadecenoate + A + H2O [RHEA:55956] PMID:18467452, PMID:22370951, PMID:27830762
  Location: Microsome membrane; Multi-pass membrane protein
  Evidence for the pathway: experimental (PMID:18467452, PMID:22370951, PMID:27830762)
